Lipid IV(A) biosynthesis in Chlamydia abortus (strain DSM 27085 / S26/3) (Chlamydophila abortus)

Class: Glycolipid biosynthesis

Sub-pathway: lipid IV(A) from (3R)-3-hydroxytetradecanoyl-[acyl-carrier-protein] and UDP-N-acetyl-alpha-D-glucosamine
Step 1 of 6: Acyl-[acyl-carrier-protein]--UDP-N-acetylglucosamine O-acyltransferase, gene lpxA (CAB090), UniProt Q5L723, EC 2.3.1.129
  a (3R)-hydroxyacyl-[ACP] + UDP-N-acetyl-alpha-D-glucosamine = a UDP-3-O-[(3R)-3-hydroxyacyl]-N-acetyl-alpha-D-glucosamine + holo-[ACP] [RHEA:67812]
  Location: Cytoplasm
  Evidence for the pathway: by sequence model
Step 2 of 6: UDP-3-O-acyl-N-acetylglucosamine deacetylase, gene lpxC (CAB088), UniProt Q5L725, EC 3.5.1.108
  a UDP-3-O-[(3R)-3-hydroxyacyl]-N-acetyl-alpha-D-glucosamine + H2O = a UDP-3-O-[(3R)-3-hydroxyacyl]-alpha-D-glucosamine + acetate [RHEA:67816]
  Cofactors: Zn(2+)
  Evidence for the pathway: by sequence model
Step 6 of 6: Tetraacyldisaccharide 4'-kinase, gene lpxK (CAB211), UniProt Q5L6Q2, EC 2.7.1.130
  a lipid A disaccharide + ATP = a lipid IVA + ADP + H(+) [RHEA:67840]
  Function: Transfers the gamma-phosphate of ATP to the 4'-position of a tetraacyldisaccharide 1-phosphate intermediate (termed DS-1-P) to form tetraacyldisaccharide 1,4'-bis-phosphate (lipid IVA).
  Evidence for the pathway: by sequence model
